Possible Homo sapiens genes, matched automatically to the figure's text: AR, G6PD, GLO1, RHOA, DHFR, MTHFR, HMGCR, UBIAD1

Caption: (A) High glucose levels in diabetes pushes glycolytic flux and cause ROS production and AGE formation. (B) Metabolic alterations that cause eNOS dysfunction mediate atherosclerosis pathogenesis. Asymmetric dimethylarginine (ADMA) competes with arginine for binding to eNOS. Arginase expression is increased and eNOS expression is decreased, leading to reduced eNOS activity. 1C metabolism and mevalonate metabolism provide eNOS coupling co-factors and inhibit ROS production. The mevalonate pathway also provides farnesyl pyrophosphate (FPP) and geranylgeranyl pyrophosphate (GGPP), required for GTPase prenylation. For clarity, not all metabolites and enzymes of the depicted pathways are shown. Green font / bold line: upregulated, red font / broken line: downregulated. Abbreviations: as in Figure . BH2: dihydrobiopterin; BH4: tetrahydrobiopterin; ADMA: asymmetric dimethylarginine; CoQ10: coenzyme Q10; DDAH: dimethylarginine dimethylaminohydrolase; DHF: dihydrofolate; DHFR: dihydrofolate reductase; FPP: farnesyl pyrophosphate; GGPP: geranylgeranyl pyrophosphate; GTP: Guanosine triphosphate; HMGCR: hydroxymethylglutaryl coenzyme A reductase; PRMT: protein arginine methyltransferase.
Paper: Principles of targeting endothelial cell metabolism to treat angiogenesis and endothelial cell dysfunction in disease. Jermaine Goveia, et al. EMBO Mol Med. 2014 Sep;6(9):1105-1120. PMC4197858, F3
Pathway figure: Principles of targeting endothelial cell metabolism to treat angiogenesis and endothelial cell dysfunction in disease
